MNXR158776: Steryl-Ester Acylhydrolase

Reaction: Cholesterol-Ester-9-Heptade + H2O = (9Z)-heptadecenoic acid + cholesterol
Not balanced or not checked.

The same reaction in each source database:
- BiGG HMR_3696 (Steryl-Ester Acylhydrolase): H+ + Chsterol c + 9Z-Heptadecenoic Acid = H2O H2O + Cholesterol-Ester-9-Heptade
